Cell division cycle complex (CDC27, CDC16, ANAPC7)

Organism: Homo sapiens

Subunits
Anaphase-promoting complex subunit 7 (ANAPC7, UniProt Q9UJX3). Component of the anaphase promoting complex/cyclosome (APC/C), a cell cycle-regulated E3 ubiquitin ligase that controls progression through mitosis and the G1 phase of the cell cycle. The APC/C complex acts by mediating ubiquitination and subsequent degradation of target proteins: it mainly mediates the formation of 'Lys-11'-linked polyubiquitin chains and, to a lower extent, the formation of 'Lys-48'- and 'Lys-63'-linked polyubiquitin chains.
Cell division cycle protein 16 homolog (CDC16, UniProt Q13042). Component of the anaphase promoting complex/cyclosome (APC/C), a cell cycle-regulated E3 ubiquitin ligase that controls progression through mitosis and the G1 phase of the cell cycle. The APC/C complex acts by mediating ubiquitination and subsequent degradation of target proteins: it mainly mediates the formation of 'Lys-11'-linked polyubiquitin chains and, to a lower extent, the formation of 'Lys-48'- and 'Lys-63'-linked polyubiquitin chains.
Cell division cycle protein 27 homolog (CDC27, UniProt P30260). Component of the anaphase promoting complex/cyclosome (APC/C), a cell cycle-regulated E3 ubiquitin ligase that controls progression through mitosis and the G1 phase of the cell cycle. The APC/C complex acts by mediating ubiquitination and subsequent degradation of target proteins: it mainly mediates the formation of 'Lys-11'-linked polyubiquitin chains and, to a lower extent, the formation of 'Lys-48'- and 'Lys-63'-linked polyubiquitin chains.